MNXR122697: RXN-9197.c

Reaction: 4-(1-methyl-2-pyrrolidinyl)-3-oxobutanoyl-CoA (MNXM10154) = CoA (MNXM727276) + 4-(1-methyl-2-pyrrolidinyl)-3-oxobutanoate methyl ester (MNXM8139)
Not balanced or not checked.
Compounds:
- 4-(1-methyl-2-pyrrolidinyl)-3-oxobutanoyl-CoA (MNXM10154; metacycM:CPD-9772), C30H46N8O18P3S, charge -3, SMILES C[NH+]1CCCC1CC(=O)CC(=O)SCCNC(=O)CCNC(=O)[C@H](O)C(C)(C)COP(=O)([O-])OP(=O)([O-])OC[C@H]1O[C@@H](N2C=NC3=C2N=CN=C3N)[C@H](O)[C@@H]1OP(=O)([O-])[O-]
- CoA (MNXM727276; chebi:57287), C21H32N7O16P3S, charge -4, SMILES CC(C)(COP(=O)([O-])OP(=O)([O-])OC[C@H]1O[C@@H](N2C=NC3=C2N=CN=C3N)[C@H](O)[C@@H]1OP(=O)([O-])[O-])[C@@H](O)C(=O)NCCC(=O)NCCS
- 4-(1-methyl-2-pyrrolidinyl)-3-oxobutanoate methyl ester (MNXM8139; metacycM:CPD-9773), C10H18NO3, charge 1, SMILES COC(=O)CC(=O)CC1CCC[NH+]1C

The same reaction in each source database:
- MetaCyc RXN-9197: 4-(1-methyl-2-pyrrolidinyl)-3-oxobutanoyl-CoA => coenzyme A + 4-(1-methyl-2-pyrrolidinyl)-3-oxobutanoate methyl ester
- ModelSEED rxn25437 (RXN-9197.c): 4-(1-methyl-2-pyrrolidinyl)-3-oxobutanoyl-CoA = CoA + 4-(1-methyl-2-pyrrolidinyl)-3-oxobutanoate methyl ester
